Organism: Salmonella gallinarum (strain 287/91 / NCTC 13346)

Sub-pathway: L-serine from 3-phospho-D-glycerate
Step 2 of 3: Phosphoserine aminotransferase, gene serC (SG0919), UniProt B5R8J4, EC 2.6.1.52
  O-phospho-L-serine + 2-oxoglutarate = 3-phosphooxypyruvate + L-glutamate [RHEA:14329]
  4-(phosphooxy)-L-threonine + 2-oxoglutarate = (R)-3-hydroxy-2-oxo-4-phosphooxybutanoate + L-glutamate [RHEA:16573]
  Cofactors: pyridoxal 5'-phosphate
  Location: Cytoplasm
  Evidence for the pathway: by sequence model

Pathway: L-serine biosynthesis (amino-acid biosynthesis) in Salmonella gallinarum (strain 287/91 / NCTC 13346).
